Reaction: Deacetylcolchicine + Acetyl-CoA <=> Colchicine + CoA
KEGG reaction R08453

## Equation
Deacetylcolchicine + Acetyl-CoA <=> Colchicine + CoA

## Compounds
CoA (C00010, C21H36N7O16P3S)
Acetyl-CoA (C00024, C23H38N7O17P3S)
Colchicine (C07592, C22H25NO6)
Deacetylcolchicine (C16712, C20H23NO5)

## Substrate-product pairs
Colchicine / Deacetylcolchicine (RC00166)

## Pathways
Isoquinoline alkaloid biosynthesis (map00950)
Biosynthesis of secondary metabolites (map01110)

## Enzymes
(EC 2.3.1.-)
